Reaction: ATP + L-Threonyl-AtSERK1 <-> ADP + O-Phospho-L-threonyl-AtSERK1 (SABIO-RK)

Arabidopsis thaliana: non-specific serine/threonine protein kinase (EC 2.7.11.1), SERK1 (Q94AG2). Source: Role of threonines in the Arabidopsis thaliana somatic embryogenesis receptor kinase 1 activation loop in phosphorylation (PMID 11509554).
  - L-Threonyl-AtSERK1 + ATP => O-Phospho-L-threonyl-AtSERK1 + ADP; cofactor Mg2+; rate law Michaelis-Menten; recombinant; pH 7.5, 30 °C; concentration(ATP) 0 to 5e-05 M, concentration(unknown compound) 0.0167 mg/ml, concentration(Mg2+) 0.01 M, Km(ATP) 4e-06 M